Pathway: malonyl-CoA biosynthesis
Organism: Burkholderia mallei (strain SAVP1)

Class: Lipid metabolism

Sub-pathway: malonyl-CoA from acetyl-CoA
Step 1 of 1: Acetyl-coenzyme A carboxylase carboxyl transferase subunit alpha, gene accA (BMASAVP1_A2157), UniProt A1V5G6, EC 2.1.3.15
  N(6)-carboxybiotinyl-L-lysyl-[protein] + acetyl-CoA = N(6)-biotinyl-L-lysyl-[protein] + malonyl-CoA [RHEA:54728]
  Location: Cytoplasm
  Evidence for the pathway: by sequence model
